EC 4.2.1.126: N-acetylmuramic acid 6-phosphate etherase

Reaction catalysed:
- N-acetyl-D-muramate 6-phosphate + H2O = N-acetyl-D-glucosamine 6-phosphate + (R)-lactate
Other names: MurNAc-6-P etherase
Comments:
- This enzyme, along with EC 2.7.1.170, is required for the utilization of anhydro-N-acetylmuramic acid in proteobacteria.
- The substrate is either imported from the medium or derived from the bacterium's own cell wall murein during cell wall recycling.
- Formerly EC 4.2.1.n1.
Class: Lyases (EC 4.-.-.-) > Carbon-oxygen lyases (EC 4.2.-.-) > Hydro-lyases (EC 4.2.1.-)
Rhea reactions: N-acetyl-D-muramate 6-phosphate + H2O = N-acetyl-D-glucosamine 6-phosphate + (R)-lactate (RHEA:26410)
Pathways recorded on its proteins:
- Amino-sugar metabolism; N-acetylmuramate degradation (204)
- Amino-sugar metabolism; 1,6-anhydro-N-acetylmuramate degradation (93)
- Cell wall biogenesis; peptidoglycan recycling (93)

Swiss-Prot proteins (204 in 199 organisms):
- Actinobacillus pleuropneumoniae serotype 3 (strain JL03): murQ (B0BRD0)
- Actinobacillus pleuropneumoniae serotype 5b (strain L20): murQ (A3N2I4)
- Actinobacillus pleuropneumoniae serotype 7 (strain AP76): murQ (B3GYL8)
- Actinobacillus succinogenes (strain ATCC 55618 / DSM 22257 / CCUG 43843 / 130Z): murQ (A6VKY9)
- Aeromonas hydrophila subsp. hydrophila (strain ATCC 7966 / DSM 30187 / BCRC 13018 / CCUG 14551 / JCM 1027 / KCTC 2358 / NCIMB 9240 / NCTC 8049): murQ (A0KFC0)
- Aliivibrio fischeri (strain ATCC 700601 / ES114) (Vibrio fischeri): murQ (Q5E5T7)
- Aliivibrio fischeri (strain MJ11) (Vibrio fischeri): murQ (B5FDJ8)
- Aliivibrio salmonicida (strain LFI1238) (Vibrio salmonicida (strain LFI1238)): murQ (B6EJZ8)
- Alkaliphilus metalliredigens (strain QYMF): murQ (A6TVQ2)
- Bacillus anthracis: murQ (Q81UP1)
- Bacillus anthracis (strain A0248): murQ (C3P1J8)
- Bacillus anthracis (strain CDC 684 / NRRL 3495): murQ (C3LE93)
- Bacillus cereus (strain 03BB102): murQ (C1EYT0)
- Bacillus cereus (strain AH187): murQ (B7HXH0)
- Bacillus cereus (strain AH820): murQ (B7JSA1)
- Bacillus cereus (strain ATCC 10987 / NRS 248): murQ (Q73D01)
- Bacillus cereus (strain ATCC 14579 / DSM 31 / CCUG 7414 / JCM 2152 / NBRC 15305 / NCIMB 9373 / NCTC 2599 / NRRL B-3711): murQ (Q81HH1)
- Bacillus cereus (strain B4264): murQ (B7HER4)
- Bacillus cereus (strain G9842): murQ (B7II82)
- Bacillus cereus (strain Q1): murQ (B9IR64)
- Bacillus cereus (strain ZK / E33L): murQ (Q63FJ0)
- Bacillus cytotoxicus (strain DSM 22905 / CIP 110041 / 391-98 / NVH 391-98): murQ (A7GLK9)
- Bacillus licheniformis (strain ATCC 14580 / DSM 13 / JCM 2505 / CCUG 7422 / NBRC 12200 / NCIMB 9375 / NCTC 10341 / NRRL NRS-1264 / Gibson 46): murQ1 (Q65P54), murQ2 (Q65CQ5)
- Bacillus mycoides (strain KBAB4) (Bacillus weihenstephanensis): murQ (A9VGE7)
- Bacillus pumilus (strain SAFR-032): murQ (A8F9E0)
- Bacillus subtilis (strain 168): murQ (Q45582)
- Bacillus thuringiensis subsp. konkukian (strain 97-27): murQ (Q6HMZ5)
- Bacillus velezensis (strain DSM 23117 / BGSC 10A6 / LMG 26770 / FZB42) (Bacillus amyloliquefaciens subsp. plantarum): murQ (A7Z0U6)
- Bacteroides fragilis (strain ATCC 25285 / DSM 2151 / CCUG 4856 / JCM 11019 / LMG 10263 / NCTC 9343 / Onslow / VPI 2553 / EN-2): murQ (Q5LI89)
- Bacteroides fragilis (strain YCH46): murQ (Q64ZA1)
- Bacteroides thetaiotaomicron (strain ATCC 29148 / DSM 2079 / JCM 5827 / CCUG 10774 / NCTC 10582 / VPI-5482 / E50): murQ (Q8ABH7)
- Brucella anthropi (strain ATCC 49188 / DSM 6882 / CCUG 24695 / JCM 21032 / LMG 3331 / NBRC 15819 / NCTC 12168 / Alc 37) (Ochrobactrum anthropi): murQ (A6X3M9)
- Burkholderia lata (strain ATCC 17760 / DSM 23089 / LMG 22485 / NCIMB 9086 / R18194 / 383): murQ (Q39MM8)
- Caldanaerobacter subterraneus subsp. tengcongensis (strain DSM 15242 / JCM 11007 / NBRC 100824 / MB4) (Thermoanaerobacter tengcongensis): murQ (Q8RD35)
- Christiangramia forsetii (strain DSM 17595 / CGMCC 1.15422 / KT0803) (Gramella forsetii): murQ (A0M6M4)
- Clostridioides difficile (strain 630) (Peptoclostridium difficile): murQ (Q184N3)
- Clostridium acetobutylicum (strain ATCC 824 / DSM 792 / JCM 1419 / IAM 19013 / LMG 5710 / NBRC 13948 / NRRL B-527 / VKM B-1787 / 2291 / W): murQ (Q97MM1)
- Clostridium beijerinckii (strain ATCC 51743 / NCIMB 8052) (Clostridium acetobutylicum): murQ (A6LUQ7)
- Clostridium botulinum (strain 657 / Type Ba4): murQ (C3KUL4)
- Clostridium botulinum (strain ATCC 19397 / Type A): murQ (A7FTM1)
- Clostridium botulinum (strain Eklund 17B / Type B): murQ (B2TPW8)
- Clostridium botulinum (strain Hall / ATCC 3502 / NCTC 13319 / Type A): murQ (A5I1H8)
- Clostridium botulinum (strain Kyoto / Type A2): murQ (C1FLJ7)
- Clostridium botulinum (strain Langeland / NCTC 10281 / Type F): murQ (A7GD48)
- Clostridium botulinum (strain Loch Maree / Type A3): murQ (B1L0G9)
- Clostridium botulinum (strain Okra / Type B1): murQ (B1IK79)
- Colwellia psychrerythraea (strain 34H / ATCC BAA-681) (Vibrio psychroerythus): murQ (Q480D3)
- Crocosphaera subtropica (strain ATCC 51142 / BH68) (Cyanothece sp. (strain ATCC 51142)): murQ (B1WPP6)
- Cronobacter sakazakii (strain ATCC BAA-894) (Enterobacter sakazakii): murQ (A7MGZ1)
- Cutibacterium acnes (strain DSM 16379 / KPA171202) (Propionibacterium acnes): murQ (Q6A8M7)
- Deinococcus geothermalis (strain DSM 11300 / CIP 105573 / AG-3a): murQ (Q1J3J3)
- Deinococcus radiodurans (strain ATCC 13939 / DSM 20539 / JCM 16871 / CCUG 27074 / LMG 4051 / NBRC 15346 / NCIMB 9279 / VKM B-1422 / R1): murQ (Q9RYU5)
- Edwardsiella ictaluri (strain 93-146): murQ (C5BBH3)
- Enterobacter sp. (strain 638): murQ (A4WDD1)
- Enterococcus faecalis (strain ATCC 700802 / V583): murQ1 (Q838I8), murQ2 (Q831R4)
- Erwinia tasmaniensis (strain DSM 17950 / CFBP 7177 / CIP 109463 / NCPPB 4357 / Et1/99): murQ (B2VEB1)
- Escherichia coli (strain 55989 / EAEC): murQ (B7LCH2)
- Escherichia coli (strain ATCC 8739 / DSM 1576 / NBRC 3972 / NCIMB 8545 / WDCM 00012 / Crooks): murQ (B1IX44)
- Escherichia coli (strain K12 / DH10B): murQ (B1XA99)
- Escherichia coli (strain K12 / MC4100 / BW2952): murQ (C4ZVV9)
- Escherichia coli (strain K12): murQ (P76535)
- Escherichia coli (strain SE11): murQ (B6I504)
- Escherichia coli (strain SMS-3-5 / SECEC): murQ (B1LMM2)
- Escherichia coli (strain UTI89 / UPEC): murQ (Q1R8U4)
- Escherichia coli O127:H6 (strain E2348/69 / EPEC): murQ (B7UGC8)
- Escherichia coli O139:H28 (strain E24377A / ETEC): murQ (A7ZPM8)
- Escherichia coli O157:H7: murQ (Q8XBJ2)
- Escherichia coli O157:H7 (strain EC4115 / EHEC): murQ (B5YZX3)
- Escherichia coli O17:K52:H18 (strain UMN026 / ExPEC): murQ (B7N618)
- Escherichia coli O1:K1 / APEC: murQ (A1ADU3)
- Escherichia coli O45:K1 (strain S88 / ExPEC): murQ (B7MHT0)
- Escherichia coli O6:H1 (strain CFT073 / ATCC 700928 / UPEC): murQ (Q8FFB0)
- Escherichia coli O6:K15:H31 (strain 536 / UPEC): murQ (Q0TF40)
- Escherichia coli O7:K1 (strain IAI39 / ExPEC): murQ (B7NPW4)
- Escherichia coli O8 (strain IAI1): murQ (B7M6T7)
- Escherichia coli O81 (strain ED1a): murQ (B7MY79)
- Escherichia coli O9:H4 (strain HS): murQ (A8A2S5)
- Escherichia fergusonii (strain ATCC 35469 / DSM 13698 / CCUG 18766 / IAM 14443 / JCM 21226 / LMG 7866 / NBRC 102419 / NCTC 12128 / CDC 0568-73): murQ (B7LKK7)
- Exiguobacterium sp. (strain ATCC BAA-1283 / AT1b): murQ (C4KZ07)
- Francisella philomiragia subsp. philomiragia (strain ATCC 25017 / CCUG 19701 / FSC 153 / O#319-036): murQ (B0TXA4)
- Francisella tularensis subsp. holarctica (strain LVS): murQ (Q2A5B0)
- Francisella tularensis subsp. novicida (strain ATCC 15482 / CCUG 33449 / U112): murQ (A0Q804)
- Francisella tularensis subsp. tularensis (strain SCHU S4 / Schu 4): murQ (Q5NEW3)
- Geobacillus sp. (strain WCH70): murQ (C5DAG6)
- Geobacillus thermodenitrificans (strain NG80-2): murQ (A4IPI2)
- Glaesserella parasuis serovar 5 (strain SH0165) (Haemophilus parasuis): murQ (B8F4V1)
- Gloeobacter violaceus (strain ATCC 29082 / PCC 7421): murQ (Q7NE68)
- Gloeothece citriformis (strain PCC 7424) (Cyanothece sp. (strain PCC 7424)): murQ (B7KFK5)
- Haemophilus influenzae (strain ATCC 51907 / DSM 11121 / KW20 / Rd): murQ (P44862)
- Halalkalibacterium halodurans (strain ATCC BAA-125 / DSM 18197 / FERM 7344 / JCM 9153 / C-125) (Bacillus halodurans): murQ (Q9K6Z9)
- Histophilus somni (strain 129Pt) (Haemophilus somnus): murQ (Q0I1F8)
- Histophilus somni (strain 2336) (Haemophilus somnus): murQ (B0UW11)
- Jannaschia sp. (strain CCS1): murQ (Q28KP2)
- Klebsiella aerogenes (Enterobacter aerogenes): murQ (Q8GC81)
- Lactiplantibacillus plantarum (strain ATCC BAA-793 / NCIMB 8826 / WCFS1) (Lactobacillus plantarum): murQ1 (Q88SC3), murQ2 (Q88SB0)
- Lactobacillus acidophilus (strain ATCC 700396 / NCK56 / N2 / NCFM): murQ (Q5FIF8)
- Lactobacillus gasseri (strain ATCC 33323 / DSM 20243 / BCRC 14619 / CIP 102991 / JCM 1131 / KCTC 3163 / NCIMB 11718 / NCTC 13722 / AM63): murQ (Q040J1)
- Lactobacillus johnsonii (strain CNCM I-12250 / La1 / NCC 533): murQ (Q74HC8)
- Lactococcus lactis subsp. cremoris (strain MG1363): murQ (A2RL43)
- Lactococcus lactis subsp. cremoris (strain SK11): murQ (Q02Z51)
- Lactococcus lactis subsp. lactis (strain IL1403) (Streptococcus lactis): murQ (Q9CGG6)
- Levilactobacillus brevis (strain ATCC 367 / BCRC 12310 / CIP 105137 / JCM 1170 / LMG 11437 / NCIMB 947 / NCTC 947) (Lactobacillus brevis): murQ (Q03QK0)
- Listeria monocytogenes serotype 4b (strain CLIP80459): murQ (C1KVV7)
- Listeria monocytogenes serotype 4b (strain F2365): murQ (Q71Z09)
- Listeria welshimeri serovar 6b (strain ATCC 35897 / DSM 20650 / CCUG 15529 / CIP 8149 / NCTC 11857 / SLCC 5334 / V8): murQ (A0AJB3)
- Mannheimia succiniciproducens (strain KCTC 0769BP / MBEL55E): murQ (Q65R16)
- Mesorhizobium japonicum (strain LMG 29417 / CECT 9101 / MAFF 303099) (Mesorhizobium loti (strain MAFF 303099)): murQ (Q986Q8)
- Microcystis aeruginosa (strain NIES-843 / IAM M-2473): murQ (B0JQG3)
- Mycolicibacterium smegmatis (strain ATCC 700084 / mc(2)155) (Mycobacterium smegmatis): murQ (A0QNX1)
- Mycoplasma mycoides subsp. mycoides SC (strain CCUG 32753 / NCTC 10114 / PG1): murQ (Q6MTZ7)
- Nostoc punctiforme (strain ATCC 29133 / PCC 73102): murQ (B2IU18)
- Nostoc sp. (strain PCC 7120 / SAG 25.82 / UTEX 2576): murQ (Q8YUC0)
- Oceanobacillus iheyensis (strain DSM 14371 / CIP 107618 / JCM 11309 / KCTC 3954 / HTE831): murQ (Q8ESL3)
- Oenococcus oeni (strain ATCC BAA-331 / PSU-1): murQ (Q04HN0)
- Parasynechococcus marenigrum (strain WH8102): murQ (Q7U6S0)
- Pasteurella multocida (strain Pm70): murQ (P57951)
- Pectobacterium atrosepticum (strain SCRI 1043 / ATCC BAA-672) (Erwinia carotovora subsp. atroseptica): murQ (Q6D234)
- Petrotoga mobilis (strain DSM 10674 / SJ95): murQ (A9BFQ1)
- Photobacterium profundum (strain SS9): murQ (Q6LL16)
- Photorhabdus laumondii subsp. laumondii (strain DSM 15139 / CIP 105565 / TT01) (Photorhabdus luminescens subsp. laumondii): murQ (Q7N9D8)
- Picosynechococcus sp. (strain ATCC 27264 / PCC 7002 / PR-6) (Agmenellum quadruplicatum): murQ (B1XMC7)
- Porphyromonas gingivalis (strain ATCC 33277 / DSM 20709 / CIP 103683 / JCM 12257 / NCTC 11834 / 2561): murQ (B2RK20)
- Porphyromonas gingivalis (strain ATCC BAA-308 / W83): murQ (Q7MVG5)
- Prochlorococcus marinus (strain MIT 9303): murQ (A2C9U9)
- Prochlorococcus marinus (strain MIT 9313): murQ (Q7V7N4)
- Prochlorococcus marinus (strain NATL1A): murQ (A2C236)
- Prochlorococcus marinus (strain NATL2A): murQ (Q46L21)
- Prochlorococcus marinus (strain SARG / CCMP1375 / SS120): murQ (Q7VC01)
- Pseudoalteromonas atlantica (strain T6c / ATCC BAA-1087): murQ (Q15N71)
- Pseudothermotoga lettingae (strain ATCC BAA-301 / DSM 14385 / NBRC 107922 / TMO) (Thermotoga lettingae): murQ (A8F7W0)
- Psychromonas ingrahamii (strain DSM 17664 / CCUG 51855 / 37): murQ (A1STT9)
- Rhizobium rhizogenes (strain K84 / ATCC BAA-868) (Agrobacterium radiobacter): murQ (B9JJJ9)
- Rhodopirellula baltica (strain DSM 10527 / NCIMB 13988 / SH1): murQ (Q7UNL6)
- Rippkaea orientalis (strain PCC 8801 / RF-1) (Cyanothece sp. (strain PCC 8801)): murQ (B7JYZ1)
- Rubrobacter xylanophilus (strain DSM 9941 / JCM 11954 / NBRC 16129 / PRD-1): murQ (Q1AYD7)
- Salinibacter ruber (strain DSM 13855 / M31): murQ (Q2S6G3)
- Salmonella agona (strain SL483): murQ (B5F1F1)
- Salmonella choleraesuis (strain SC-B67): murQ (Q57LE0)
- Salmonella dublin (strain CT_02021853): murQ (B5FRB5)
- Salmonella enteritidis PT4 (strain P125109): murQ (B5QTT8)
- Salmonella gallinarum (strain 287/91 / NCTC 13346): murQ (B5RD39)
- Salmonella heidelberg (strain SL476): murQ (B4TDE5)
- Salmonella newport (strain SL254): murQ (B4T1E8)
- Salmonella paratyphi A (strain AKU_12601): murQ (B5BAU0)
- Salmonella paratyphi A (strain ATCC 9150 / SARB42): murQ (Q5PII8)
- Salmonella paratyphi B (strain ATCC BAA-1250 / SPB7): murQ (A9N1U1)
- Salmonella schwarzengrund (strain CVM19633): murQ (B4TS04)
- Salmonella typhi: murQ (Q8Z4L2)
- Salmonella typhimurium (strain LT2 / SGSC1412 / ATCC 700720): murQ (Q8ZN25)
- Serratia proteamaculans (strain 568): murQ (A8GI17)
- Shigella boydii serotype 18 (strain CDC 3083-94 / BS512): murQ (B2TX17)
- Shigella boydii serotype 4 (strain Sb227): murQ (Q31Y51)
- Shigella dysenteriae serotype 1 (strain Sd197): murQ (Q32DC6)
- Shigella flexneri: murQ (Q83QN4)
- Shigella flexneri serotype 5b (strain 8401): murQ (Q0T280)
- Shigella sonnei (strain Ss046): murQ (Q3YZB4)
- Shouchella clausii (strain KSM-K16) (Alkalihalobacillus clausii): murQ (Q5WLA2)
- Staphylococcus aureus (strain COL): murQ (Q5HJI1)
- Staphylococcus aureus (strain MRSA252): murQ (Q6GKB5)
- Staphylococcus aureus (strain MSSA476): murQ (Q6GCT5)
- Staphylococcus aureus (strain MW2): murQ (Q7A1Y2)
- Staphylococcus aureus (strain Mu50 / ATCC 700699): murQ (Q99X30)
- Staphylococcus aureus (strain N315): murQ (Q7A805)
- Staphylococcus aureus (strain NCTC 8325 / PS 47): murQ (Q2G1G6)
- Staphylococcus aureus (strain USA300): murQ (Q2FK71)
- Staphylococcus aureus (strain bovine RF122 / ET3-1): murQ (Q2YUY9)
- Staphylococcus epidermidis (strain ATCC 12228 / FDA PCI 1200): murQ (Q8CRD9)
- Staphylococcus epidermidis (strain ATCC 35984 / DSM 28319 / BCRC 17069 / CCUG 31568 / BM 3577 / RP62A): murQ (Q5HLT3)
- Staphylococcus haemolyticus (strain JCSC1435): murQ (Q4L8H4)
- Staphylococcus saprophyticus subsp. saprophyticus (strain ATCC 15305 / DSM 20229 / NCIMB 8711 / NCTC 7292 / S-41): murQ (Q49ZN6)
- Streptomyces avermitilis (strain ATCC 31267 / DSM 46492 / JCM 5070 / NBRC 14893 / NCIMB 12804 / NRRL 8165 / MA-4680): murQ (Q82GH3)
- Streptomyces coelicolor (strain ATCC BAA-471 / A3(2) / M145): murQ (Q9KXT4)
- Symbiobacterium thermophilum (strain DSM 24528 / JCM 14929 / IAM 14863 / T): murQ (Q67RV4)
- Synechococcus elongatus (strain ATCC 33912 / PCC 7942 / FACHB-805) (Anacystis nidulans R2): murQ (O33701)
- Synechococcus sp. (strain ATCC 27144 / PCC 6301 / SAUG 1402/1) (Anacystis nidulans): murQ (Q5N1U7)
- Synechococcus sp. (strain CC9605): murQ (Q3AJT5)
- Synechococcus sp. (strain CC9902): murQ (Q3AXW8)
- Synechococcus sp. (strain JA-2-3B'a(2-13)) (Cyanobacteria bacterium Yellowstone B-Prime): murQ (Q2JMP1)
- Synechocystis sp. (strain ATCC 27184 / PCC 6803 / Kazusa): murQ (P73585)
- Thermoanaerobacter sp. (strain X514): murQ (B0K1N2)
- Thermobifida fusca (strain YX): murQ (Q47U25)
- Thermosynechococcus vestitus (strain NIES-2133 / IAM M-273 / BP-1): murQ (Q8DJQ1)
- Trichodesmium erythraeum (strain IMS101): murQ (Q119L1)
- Trichormus variabilis (strain ATCC 29413 / PCC 7937) (Anabaena variabilis): murQ (Q3MGL8)
- Vibrio atlanticus (strain LGP32) (Vibrio splendidus (strain Mel32)): murQ (B7VJM5)
- Vibrio campbellii (strain ATCC BAA-1116): murQ (A7MTC9)
- Vibrio cholerae serotype O1 (strain ATCC 39315 / El Tor Inaba N16961): murQ1 (Q9KVE0), murQ2 (Q9KU39)
- Vibrio parahaemolyticus serotype O3:K6 (strain RIMD 2210633): murQ1 (Q87S81), murQ2 (Q87FD6)
- Vibrio vulnificus (strain CMCP6): murQ (Q8D4Z4)
- Vibrio vulnificus (strain YJ016): murQ (Q7MBS3)
- Yersinia pestis: murQ (Q8ZCP8)
- Yersinia pestis (strain Pestoides F): murQ (A4TMY1)
- Yersinia pestis bv. Antiqua (strain Angola): murQ (A9R410)
- Yersinia pestis bv. Antiqua (strain Antiqua): murQ (Q1C5E3)
- Yersinia pestis bv. Antiqua (strain Nepal516): murQ (Q1CKD6)
- Yersinia pseudotuberculosis serotype I (strain IP32953): murQ (Q667V7)
- Yersinia pseudotuberculosis serotype IB (strain PB1/+): murQ (B2KA40)
- Yersinia pseudotuberculosis serotype O:1b (strain IP 31758): murQ (A7FFU6)
- Yersinia pseudotuberculosis serotype O:3 (strain YPIII): murQ (B1JRW1)
